Compound: Penicillic acid
KEGG compound C19495
Also called: 3-Methoxy-5-methyl-4-oxo-2,5-hexadienoic acid

Properties:
- Formula: C8H10O4
- Exact mass: 170.0579
- Mol weight: 170.16

Cross-references:
- CAS: 90-65-3
- PubChem: 124490167
- ChEBI: 53395
- KNApSAcK: C00024006
